AKT(PKB)-Bad signaling ( Insulin receptor signaling (Mammal) )
Source: INOH, through Pathway Commons. Organism: Homo sapiens.
The pairs below are inferred automatically from reactions and complexes. Any citations are for those, not for the pair itself. Where INOH names a whole class, such as kinases, every member is listed, tested or not.

Binary relations derived from the pathway's reactions:
Found in complexes with one another: BAD, SFN [PMID 17604717].
Found in complexes with one another: BAD, YWHAB [PMID 17604717].
Found in complexes with one another: BAD, YWHAE [PMID 17604717].
Found in complexes with one another: BAD, YWHAG [PMID 17604717].
Found in complexes with one another: BAD, YWHAH [PMID 17604717].
Found in complexes with one another: BAD, YWHAQ [PMID 15996891, 17604717].
Found in complexes with one another: BAD, YWHAZ [PMID 17604717].

Genes (8): BAD, SFN, YWHAB, YWHAE, YWHAG, YWHAH, YWHAQ, YWHAZ